Pathway figure: The kynuric pathway of melatonin metabolism
Paper: Melatonin, a potent agent in antioxidative defense: Actions as a natural food constituent, gastrointestinal factor, drug and prodrug. Rüdiger Hardeland, et al. Nutr Metab (Lond). 2005;2:22-22. PMC1262766, F1
Candidate Mus musculus genes, from OCR of the figure and alias matching: oh, Coch, H20
